A biochemical reaction

Equation:
1-Hydroxy-2-methyl-2-butenyl 4-diphosphate + 2 Reduced ferredoxin + 2 H+ <=> Isopentenyl diphosphate + 2 Oxidized ferredoxin + H2O

Compounds:
  H2O (C00001, H2O)
  H+ (C00080, H)
  Isopentenyl diphosphate (C00129, C5H12O7P2)
  Reduced ferredoxin (C00138)
  Oxidized ferredoxin (C00139)
  1-Hydroxy-2-methyl-2-butenyl 4-diphosphate (C11811, C5H12O8P2)

Substrate-product pairs:
  Isopentenyl diphosphate / 1-Hydroxy-2-methyl-2-butenyl 4-diphosphate (RC01487)

Pathways:
  Terpenoid backbone biosynthesis (map00900)
  Metabolic pathways (map01100)
  Biosynthesis of secondary metabolites (map01110)

Modules:
  C5 isoprenoid biosynthesis, non-mevalonate pathway (M00096)

The reaction described above: isopentenyl-diphosphate:ferredoxin oxidoreductase
KEGG reaction R05884

Enzymes:
  4-hydroxy-3-methylbut-2-en-1-yl diphosphate reductase (EC 1.17.7.4)

Orthologs:
  4-hydroxy-3-methylbut-2-en-1-yl diphosphate reductase (ispH, lytB, K03527): Arabidopsis HDR; E. coli ispH

Cross-references:
  RHEA: 24491
